Pathway figure: Towards the Use of Metabolic Volatiles in Breath for Determining Drug Response: Gstachamine as an Unlabeled Substrate to Measure CYP3A4 Activity
Paper: Towards the Use of Metabolic Volatiles in Breath for Determining Drug Response: Gstachamine as an Unlabeled Substrate to Measure CYP3A4 Activity. Valentina Stock, et al. ChemMedChem. 2025 Aug 25;20(18). PMC12479387, F1

Caption: Proposed metabolic pathway of a) gstachamine and b) gstachidine by the CYP3A4 enzymes to a nonvolatile N‐dealkylated metabolite as well as a volatile metabolite butanone or butanal, respectively
